Fatty acid metabolism in Kluyveromyces marxianus
Subsystem of Kluyveromyces_marxianus-GEM, a genome-scale metabolic model of Kluyveromyces marxianus. It holds 12 reactions and 8 genes.

- 2 acetyl-CoA ⇌ acetoacetyl-CoA + CoA in the cytoplasm. Acetyl-CoA:acetyl-CoA C-acetyltransferase (EC 2.3.1.9), encoded by ERG10.
- (S)-3-hydroxybutanoyl-CoA + NAD ⇌ acetoacetyl-CoA + H+ + NADH in the cytoplasm. (S)-3-Hydroxybutanoyl-CoA:NAD+ oxidoreductase (EC 1.1.1.35), encoded by FOX2 or KLMA_30357.
- butanoyl-CoA + FAD + H+ → crotonoyl-CoA + FADH2 in the cytoplasm. Butanoyl-CoA:oxygen 2-oxidoreductase (EC 1.3.3.6, 1.3.99.3, 1.3.99.-), encoded by ACAD11 or POX1.
- (S)-3-hydroxybutanoyl-CoA ⇌ crotonoyl-CoA + H2O in the cytoplasm. (S)-3-Hydroxybutanoyl-CoA hydro-lyase (EC 4.2.1.17, 4.2.1.55), encoded by FOX2.
- H2O + hexadecanal + NAD ⇌ 2 H+ + NADH + palmitate in the cytoplasm. Palmitaldehyde:NAD+ oxidoreductase (EC 1.2.1.48), encoded by HFD1.
- ATP + CoA + palmitate → AMP + diphosphate + palmitoyl-CoA in the cytoplasm. Palmitate:CoA ligase (AMP-forming) (EC 6.2.1.3), encoded by FAA1 or FAA2.
- FAD + H+ + palmitoyl-CoA → FADH2 + hexadec-2-enoyl-CoA in the cytoplasm. Palmitoyl-CoA:oxygen 2-oxidoreductase (EC 1.3.3.6, 1.3.99.3, 1.3.99.13, 1.3.99.-), encoded by ACAD11 or POX1.
- FAD + H+ + octanoyl-CoA → FADH2 + trans-oct-2-enoyl-CoA in the cytoplasm. Octanoyl-CoA:oxygen 2-oxidoreductase (EC 1.3.3.6, 1.3.99.3, 1.3.99.13, 1.3.99.-), encoded by ACAD11 or POX1.
- FAD + H+ + lauroyl-CoA → FADH2 + trans-dodec-2-enoyl-CoA in the cytoplasm. Lauroyl-CoA:(acceptor) 2,3-oxidoreductase (EC 1.3.3.6, 1.3.99.3, 1.3.99.13, 1.3.99.-), encoded by ACAD11 or POX1.
- FAD + H+ + myristoyl-CoA → FADH2 + trans-tetradec-2-enoyl-CoA in the cytoplasm. Tetradecanoyl-CoA:(acceptor) 2,3-oxidoreductase (EC 1.3.3.6, 1.3.99.3, 1.3.99.13, 1.3.99.-), encoded by ACAD11 or POX1.
- FAD + H+ + hexanoyl-CoA → FADH2 + trans-hex-2-enoyl-CoA in the cytoplasm. Hexanoyl-CoA:(acceptor) 2,3-oxidoreductase (EC 1.3.3.6, 1.3.99.3, 1.3.99.13, 1.3.99.-), encoded by ACAD11 or POX1.
- decanoyl-CoA + FAD + H+ → FADH2 + trans-dec-2-enoyl-CoA in the cytoplasm. Decanoyl-CoA:(acceptor) 2,3-oxidoreductase (EC 1.3.3.6, 1.3.99.3, 1.3.99.13, 1.3.99.-), encoded by ACAD11 or POX1.

Genes: ERG10, ACAD11, POX1, FAA1, FAA2, HFD1, FOX2, KLMA_30357